GATA9 regulon
Arabidopsis thaliana, AGRIS AtRegNet

Regulator gene: AT4G32890, GATA transcription factor 9

Targets (1):
- PGSIP1 (AT3G18660), plant glycogenin-like starch initiation protein 1: direct, Taylor-Teeples et al. 2014, PMID 25533953
